Automatic matches of the figure's words to Homo sapiens gene names (unchecked): SPNS2, SKI, RAB3A, ABCC1

Caption: Working model for S1P/SK/S1PR interplay during acrosomal exocytosis. The interaction between S1P with a Gi-coupled receptor (S1PR) activates a VOCC and a heterotrimeric Gi-protein leading to PLC activation. PLC hydrolyzes phosphatidylinositol 4,5-bisphosphate to generate DAG and IP3. IP3 binds to IP3-sensitive calcium channels on the acrosomal membrane leading to intra-acrosomal calcium efflux. The emptying of the acrosomal store stimulates the opening of SOCCs at the plasma membrane. The other product of PLC activity, DAG, activates the serine/threonine kinase PKC. PKC may act directly or indirectly through ERK phosphorylating SK1 on residue Ser225 and favoring its interaction with the plasma membrane. Once the enzyme resides on the membrane, it catalyzes sphingosine (SPH) phosphorylation. S1P produced reaches the extracellular medium through an ABCC1 transporter and/or a Spns2 transporter interacting with its receptor and amplifying the signaling pathway. The sustained calcium increase induced by SOCCs opening activates Rab3A leading to acrosomal exocytosis.
Paper: Sphingosine 1-Phosphate and Sphingosine Kinase Are Involved in a Novel Signaling Pathway Leading to Acrosomal Exocytosis. Laila Suhaiman, et al. J Biol Chem. 2010 May 21;285(21):16302-16314. PMC2871498, F9
Pathway figure: Working model for S1P/SK/S1PR interplay during acrosomal exocytosis
